Selenocysteinyl-tRNA(Sec) biosynthesis in Vibrio cholerae serotype O1 (strain ATCC 39315 / El Tor Inaba N16961)

Class: Aminoacyl-tRNA biosynthesis

Sub-pathway: L-seryl-tRNA(Sec) from L-serine and tRNA(Sec)
Step 1 of 1: Serine--tRNA ligase, gene serS (VC_1110), UniProt Q9KSZ6, EC 6.1.1.11
  tRNA(Ser) + L-serine + ATP = L-seryl-tRNA(Ser) + AMP + diphosphate + H(+) [RHEA:12292]
  tRNA(Sec) + L-serine + ATP = L-seryl-tRNA(Sec) + AMP + diphosphate + H(+) [RHEA:42580]
  Location: Cytoplasm
  Function: Catalyzes the attachment of serine to tRNA(Ser). Is also able to aminoacylate tRNA(Sec) with serine, to form the misacylated tRNA L-seryl-tRNA(Sec), which will be further converted into selenocysteinyl-tRNA(Sec).
  Evidence for the pathway: by sequence model
